Organism: Escherichia coli K-12 MG1655
Source: EcoCyc 27.1

Steps:
1. acetyl-CoA + a [carboxyl-carrier protein dimer]-N6-carboxybiotinyl-L-lysine => malonyl-CoA + a [biotin carboxyl-carrier-protein dimer]-N6-biotinyl-L-lysine (EC 2.1.3.15)
   enzyme: acetyl-CoA carboxyltransferase, encoded by accD (b2316) + accA (b0185); inhibited by dethiobiotin (noncompetitive), a pyrrolidine dione, moiramide B (competitive), an acyl-[acp]; Km acetyl-CoA 18 µM, malonyl-CoA 100 µM, a [biotin carboxyl-carrier-protein dimer]-N6-biotinyl-L-lysine 450 µM, malonyl-CoA 40 µM; evidence: experimental, PMID 19965770, 9668099, 10542197, 11157970, 11883946, 16707089. Note: The enzyme was first purified from E. coli B [PMID 4868901, 4901473, 4942182, 4154089, 4154091]. The reaction is reversible in vitro and is usually assayed in the decarboxylation direction, but it proceeds in the direction of malonyl-CoA production in vivo. A bisubstrate analog inhibitor has been synthesized and tested [PMID 11883946].  Acetyl-CoA carboxylase is inhibited by acylated derivatives of ACP. The inhibition is of a mixed type, i.e. a combination of competitive and noncompetitive inhibition. The competitive nature of the inhibition suggests an interaction with the acetyl-CoA binding site. This in turn suggests that the acyl-ACP is binding with the acetyl-CoA carboxyltransferase component of the enzyme complex. [PMID 11157970]
2. a holo-[acyl-carrier protein] + malonyl-CoA => a malonyl-[acp] + coenzyme A (EC 2.3.1.39)
   enzyme: [acyl-carrier-protein] S-malonyltransferase, encoded by fabD (b1092); inhibited by a malonyl-[acp] (competitive), acetyl-CoA (competitive), iodoacetamide, p-chloromercuribenzoate, coenzyme A (competitive), N-ethylmaleimide; Km methylmalonyl-CoA 580 µM, a holo-[acyl-carrier protein] 40 µM, malonyl-CoA 60 µM, a holo-[acyl-carrier protein] 25 µM, malonyl-CoA 19 µM, malonyl-CoA 11 µM; kcat methylmalonyl-CoA 1000 /s, a holo-[acyl-carrier protein] 2600 /s, malonyl-CoA 2100 /s; evidence: experimental, PMID 4563767, 4612036, 1314802, 8034061, 7592873, 12842120, 20080587, 22042840, 27642613, 29075826. Note: The enzyme was first purified from E. coli B strains [PMID 5330116, 4934182, 4584822, 4584823].  The enzymatic reaction is reversible in vitro; the equilibrium constant was measured at 2.33 with partially purified enzyme and reactants [PMID 5330116] and 0.018 (i.e. favoring malonyl-CoA formation) with more highly purified enzyme and reactants [PMID 4934182].
3. acetyl-CoA + a malonyl-[acp] + H+ => an acetoacetyl-[acp] + coenzyme A + CO2 (EC 2.3.1.180)
   enzyme: β-ketoacyl-ACP synthase, encoded by fabH (b1091); inhibited by an acyl-[acp], an acyl-[acp] (competitive), thiolactomycin, butanoyl-CoA (competitive); evidence: experimental, PMID 1551888

Genes (5): accD, accA, fabD, fabH, acpP

Pathway name: fatty acid biosynthesis initiation (type II)

Identifier: PWY-4381
Synonyms: de novo fatty acid biosynthesis, initial reactions; fatty acid biosynthesis initiation (bacteria and plants)
Pathway class: Fatty Acid Biosynthesis Initiation
Part of: superpathway of fatty acid biosynthesis initiation
Linked pathways: an acetoacetyl-[acp] -> fatty acid elongation -- saturated; fatty acid elongation -- saturated
Evidence: experimental
References: PMID 7592873, 22042840

Summary:
General Background

Fatty acids are key building blocks for the phospholipid components of cell membranes and are determinants of intracellular communication, in the form of lipid second messengers [PMID 11094259] and fatty acyl moieties of proteins that modify their location and function [PMID 10446384].

There are two basic types of fatty acid (FAS) biosynthesis mechanisms. The type I system is found in mammals and lower eukaryotes. Type II systems are found in bacteria, plants [PMID 15952903], parasites of the Apicomplexa phylum [PMID 17112527] and mitochondria [PMID 12882974, 12654921]. The reactions in these systems are catalyzed by a series of individual soluble proteins that are each encoded by a discrete gene, and the pathway intermediates are transferred between the enzymes as thioesters of a holo-[acp].

The best-studied pathway is that of E. coli K-12, from which all the enzymes have been purified and crystallized [PMID 15952903].

Fatty acid biosynthesis starts with an initiation sequence that produces an acetoacetyl-[acp], an activated molecule that is used for subsequent elongation reactions, which ultimately produce the final fatty acid products. This pathway describes only the initiation sequnce; subsequent elongation reactions are described in the pathways fatty acid elongation -- saturated and (5Z)-dodecenoate biosynthesis I.

About This Pathway

E. coli has several different routes by which it can produce acetoacetyl-ACP; this pathway describes the major route. In it, one acetyl-CoA molecule is converted to malonyl-CoA, which is then activated to malonyl-ACP that is condensed with a second acetyl-CoA molecule to form acetoacetyl-ACP.

The first enzyme in this pathway, acetyl-CoA carboxylase, is the controlling point for the flux of carbon into lipids. It is a biotin-containing multi-enzyme complex with two activities, biotin carboxylase and acetyl-CoA carboxyltransferase, catalyzing two half reactions that combined condense bicarbonate with acetyl-CoA to yield malonyl-CoA. Further discussion of this enzyme is available in the pathway biotin-carboxyl carrier protein assembly.

The malonyl-CoA is next attached to a holo-[acp] by the enzyme malonyl-CoA-ACP transacylase.

The last step of the pathway, the condensation of a second acetyl-CoA with malonyl-ACP, is carried out by the condensing enzyme β-ketoacyl-ACP synthase (KAS). E. coli has three β-ketoacyl-ACP synthases: KASI, KASII and KASIII encoded by fabB, fabF and fabH, respectively. 

KASIII is the key enzyme in the initiation of fatty acids biosynthesis. It selectively catalyzes the formation of acetoacetyl-ACP and specifically uses CoA thioesters rather than acyl-ACP as the primer. The products tend to be shorter than the products of KASI and II, which are involved primarily in elongation reactions. Unlike the other two enzymes, KASIII cannot participate in the terminal elongation steps of fatty acid biosynthesis [PMID 15952903].

KASIII is inhibited by long-chain acyl-ACPs, indicating a role in feedback regulation of fatty acid synthesis. Since it catalyzes the first condensation step in fatty acid synthesis, it is able to control the rate of fatty acid initiation.

The substrate specificity of KASIII is a major determining factor in membrane fatty acid composition of an organism. In E. coli, the enzyme is highly selective for acetyl-CoA, and thus only straight-chain fatty acids are produced in this organism [PMID 10629181].

Other potential routes for fatty acid biosynthesis initiation in E. coli K-12 are described in fatty acid biosynthesis initiation II and fatty acid biosynthesis initiation III.
